FCMR: pathway-derived functional interactions
Reactome functional interaction network. Organism: Homo sapiens.

- FCMR is acted on by [expression control] BCL3, MYC.